cadmium transport I

Organism: Arabidopsis thaliana
Source: AraCyc PMN 17

Identifier: PWY-6213
Pathway class: Transport
References: PMID 15013746

Summary:
Heavy metal transporters are involved acquisition and compartmentation, metal absorption and detoxication. In food crops and economically important plants the excess accumulation of heavy metals is a severe problem and affects yields. On the other hand plants are used to remove excess metal contamination from soils in a process called bioremediation [PMID 15013746]. This pathway describes the transporter involved in the transport of Cd2+.

Reaction steps:
1. Cd2+ [in] + ATP [in] + H2O [in] => Cd2+ [out] + ADP [in] + phosphate [in] + H+ [in] (EC 7.2.2.21; 3.6.3.3-RXN)
   enzyme: cadmium/zinc-transporting ATPase, encoded by HMA3 (AT4G30120); evidence: PMID 15013746. Note: A cDNA clone was isolated from arabidopsis thaliana and the cDNA encodes a protei that belongs to the P(1B)-adenosine triphosphatase (ATPase) transporter family, involved in heavy metal transport. It is localized in the vacoule involved in the influx of cadmium in the vacuolar compartment. The transcripts was detected mainly in roots, old rosette leaves and cauline leaves. The expression levels were not affected by cadmium or zinc treatments [PMID 15013746].
   enzyme: Cd(2+)-exporting ATPase, encoded by AT2G19110, AT4G30110

Genes (3): HMA3, HMA4, HMA2
